Organism: Shewanella frigidimarina NCIMB 400
Source: RegPrecise 3
Regulator type: Transcription factor
Regulation mode: activator
Size: 3 genes in 1 operons
Method: comparative genomics reconstruction; positions are relative to the first gene's start codon

Regulated operons:
- phsA-phsB-phsC. Site: CTCAATGTGGTTTACCACAATACC at -154 (score 6.5). Genes: phsA (Sfri_1999): Thiosulfate reductase precursor (EC 1.-.-.-); phsB (Sfri_2000): Thiosulfate reductase electron transport protein phsB; phsC (Sfri_2001): Thiosulfate reductase cytochrome B subunit.

Regulon: PhsR regulon
Biological process: Thiosulfate reduction
Effector: Thiosulfate
Regulator family: LuxR
Regulator locus tag: Sfri_1997
Regulog: PhsR - Shewanellaceae
